Pathway figure: c-Met as a Target for Personalized Therapy.
Paper: c-Met as a Target for Personalized Therapy. Ingrid Garajová, et al. Transl Oncogenomics. 2015;7(Suppl 1):13-31. PMC4659440, Figure 5
Candidate Homo sapiens genes, from OCR of the figure and alias matching: VGF, EGF, HGF, EGFR, MTOR

Caption: Functional crosstalk of HGF-MET signaling pathway with EGFR and VEGFR signaling pathway.Notes: The anticancer treatment with EGFR antibodies (cetuximab, panitumumab) or EGFR TKIs (gefitinib, erlotinib) leads to MET amplification with subsequent activation of PI3K-AKT signaling. The resistance can be prevented by dual inhibition of EGFR and MET. Similarly, MET-HGF signaling pathway activation help evade VEGFR inhibition induced by bevacizumab, sunitinib or pazopanib and dual inhibition with VEGFR and MET inhibitor might overcome the resistance to anticancer treatment.
